Compound: 2,3,4,6,7,8-Hexachlorodibenzofuran
KEGG compound C18110
Also called: 2,3,4,6,7,8-HxCDF; PCDF 130

Properties:
Formula: C12H2Cl6O
Exact mass: 371.8237
Mol weight: 374.85

Pathways:
Dioxin degradation (map00621)

Classification:
Endocrine disrupting compounds > Dioxins and dioxin-like compounds > PCDFs

Cross-references:
CAS: 60851-34-5
PubChem: 96024327
ChEBI: 81512
J-GLOBAL: J364.341G
